Complex: Mitochondrial BOLA3-GLRX5 iron-sulfur cluster assembly complex
Organism: Homo sapiens
Complex Portal accession: CPX-6863
Also called: BOLA3-GRX5 complex; BOLA3-GLRX5 Fe-S cluster assembly complex
Assembly: Heterodimer

Reversibly binds [2Fe-2S] clusters and appears to play a role in Fe-S cluster assembly and trafficking, and in transferring an intact [2Fe-2S] cluster to an apo acceptor protein. Active in the mitochondria.

Properties: [2Fe-2S]-bridged heterocomplex with GLRX5 providing two Cys ligands from the Cys-Gly-Phe-Ser (CGSF) active site and ONE glutathione molecule. BOLA3 provides an invariant His serves as a cluster ligand. The BOLA3-GLRX5 heterodimer is less stable than BOLA1-GRLX5 (CPX-6862) but does appear to be stabilised by glutathione binding.

Gene Ontology: cell redox homeostasis (GO:0045454); mitochondrion (GO:0005739); iron-sulfur cluster assembly (GO:0016226); iron-sulfur cluster assembly complex (GO:1990229); intacellular iron ion homeostasis (GO:0006879)

Components:
1. glutathione (CHEBI:16856), 1 copy
2. di-mu-sulfido-diiron(2+) (CHEBI:33737), 1 copy
3. BOLA3 (BolA-like protein 3, UniProt Q53S33), 1 copy
4. GLRX5 (Glutaredoxin-related protein 5, mitochondrial, UniProt Q86SX6), 1 copy

Disease: Childhood-onset spasticity with hyperglycinemia [MONDO:0014803]: a rare neurometabolic disease characterized by a childhood onset of progressive spastic ataxia associated with gait disturbances, hyperreflexia, extensor plantar responses and non-ketotic hyperglycinemia typically revealed by biochemical analysis. Additional signs of upper extremity spasticity, dysarthria, learning difficulties, poor concentration, nystagmus, optic atrophy and reduced visual acuity may also be associated.; Adult-onset autosomal recessive sideroblastic anemia [MONDO:0014804]: a very rare non-syndromic autosomal recessive pyridoxine-refractory sideroblastic anemia due to a splice defect of glutaredoxin-5 (GLRX5) described in a single patient with adult onset microcytic hypochromic anemia with liver iron overload and type 2 diabetes.; Multiple mitochondrial dysfunctions syndrome type 2 [MONDO:0013675]: a rare mitochondrial disease characterized by infantile onset of severe regression after a period of normal development, epileptic encephalopathy, hypotonia, movement disorder, cardiomyopathy, hyperglycinemia, and lactic acidosis. Optic atrophy may also be present. Brain imaging findings are highly variable and include white matter abnormalities. The disease is typically fatal in infancy.
Evidence: physical interaction evidence used in manual assertion (ECO:0000353); intact:EBI-27036502
References: PMID 32910989, PMID 22746225, PMID 27532772